Reaction: ATP + Coenzyme A + Palmitate <-> Diphosphate + AMP + Palmitoyl-CoA (SABIO-RK)
Pathways: Fatty acid biosynthesis; Fatty acid metabolism; Metabolic pathways
KEGG Reaction: R01280
MetaNetX Reaction: MNXR99153
Rhea Reaction: 30751
MetaCyc Reaction: RXN-9623

Arabidopsis thaliana: long-chain-fatty-acid---CoA ligase (EC 6.2.1.3), LACS9 (Q9CAP8). Source: The acyl-CoA synthetase encoded by LACS2 is essential for normal cuticle development in Arabidopsis (PMID 14973169).
  - Palmitate + Coenzyme A + ATP => Palmitoyl-CoA + AMP + Diphosphate
  values for wildtype isoenzyme LACS2, pH 7.6, 30.0 °C: Km(Palmitate) 8.14e-05 M
Arabidopsis thaliana: long-chain-fatty-acid---CoA ligase (EC 6.2.1.3), LACS8 (Q9SJD4). Source: The acyl-CoA synthetase encoded by LACS2 is essential for normal cuticle development in Arabidopsis (PMID 14973169).
  - Coenzyme A + ATP + Palmitate => AMP + Palmitoyl-CoA + Diphosphate
  values for wildtype isoenzyme LACS2, pH 7.6, 30.0 °C: Km(Palmitate) 8.14e-05 M
Arabidopsis thaliana: long-chain-fatty-acid---CoA ligase (EC 6.2.1.3), LACS4 (Q9T0A0). Source: The acyl-CoA synthetase encoded by LACS2 is essential for normal cuticle development in Arabidopsis (PMID 14973169).
  - ATP + Coenzyme A + Palmitate => Diphosphate + AMP + Palmitoyl-CoA
  values for wildtype isoenzyme LACS2, pH 7.6, 30.0 °C: Km(Palmitate) 8.14e-05 M
Arabidopsis thaliana: long-chain-fatty-acid---CoA ligase (EC 6.2.1.3), LACS2 (Q9XIA9). Source: The acyl-CoA synthetase encoded by LACS2 is essential for normal cuticle development in Arabidopsis (PMID 14973169).
  - ATP + Palmitate + Coenzyme A => Diphosphate + Palmitoyl-CoA + AMP; tissue epidermis; recombinant; pH 7.6, 30 °C; concentration(Coenzyme A) 0.0005 M, Vmax 1.25e-07 mol s^-1 g^-1, Km(Palmitate) 8.14e-05 M, concentration(ATP) 0.0045 M
  - Coenzyme A + Palmitate + ATP => AMP + Palmitoyl-CoA + Diphosphate; tissue epidermis
Escherichia coli: long-chain-fatty-acid---CoA ligase (EC 6.2.1.3), fadD (P69451). Source: Isolation and characterization of the multiple charge isoforms of acyl-CoA synthetase from Escherichia coli (PMID 3907712).
  - ATP + Coenzyme A + Palmitate => Palmitoyl-CoA + AMP + Diphosphate; rate law Michaelis-Menten; pH 7.5, 37 °C; Km(Palmitate) 2.1e-07 ± 6e-08 M, concentration(ATP) 0.0025 M, concentration(Coenzyme A) 0.0005 M
  - Palmitate + Coenzyme A + ATP => AMP + Diphosphate + Palmitoyl-CoA; rate law Michaelis-Menten; pH 7.5, 37 °C; Km(ATP) 5e-05 ± 2.5e-05 M, concentration(Palmitate) 4e-05 M, concentration(Coenzyme A) 0.0005 M
  - Coenzyme A + Palmitate + ATP => Diphosphate + Palmitoyl-CoA + AMP; rate law Michaelis-Menten; pH 7.5, 37 °C; Km(Coenzyme A) 5.3e-05 ± 1.3e-05 M, concentration(ATP) 0.0025 M, concentration(Palmitate) 4e-05 M
  - Coenzyme A + ATP + Palmitate => AMP + Diphosphate + Palmitoyl-CoA; rate law Michaelis-Menten; pH 7.5, 37 °C; concentration(ATP) 0.0025 M, Km(Palmitate) 1.43e-05 ± 6.1e-06 M, concentration(Coenzyme A) 0.0005 M
  - ATP + Palmitate + Coenzyme A => Diphosphate + AMP + Palmitoyl-CoA; rate law Michaelis-Menten; pH 7.5, 37 °C; concentration(Coenzyme A) 0.0005 M, Km(ATP) 3.3e-05 ± 8.8e-06 M, concentration(Palmitate) 4e-05 M
  - ATP + Palmitate + Coenzyme A => AMP + Palmitoyl-CoA + Diphosphate; rate law Michaelis-Menten; pH 7.5, 37 °C; Km(Coenzyme A) 3.5e-05 ± 1.17e-05 M, concentration(Palmitate) 4e-05 M, concentration(ATP) 0.0025 M
  - ATP + Coenzyme A + Palmitate => AMP + Diphosphate + Palmitoyl-CoA; rate law Michaelis-Menten; pH 7.5, 37 °C; concentration(ATP) 0.0025 M, concentration(Coenzyme A) 0.0005 M, Km(Palmitate) 2.9e-06 ± 1.3e-06 M
  - ATP + Coenzyme A + Palmitate => AMP + Diphosphate + Palmitoyl-CoA; rate law Michaelis-Menten; pH 7.5, 37 °C; concentration(Coenzyme A) 0.0005 M, concentration(Palmitate) 4e-05 M, Km(ATP) 2.5e-05 ± 6.3e-06 M
  - Palmitate + ATP + Coenzyme A => AMP + Diphosphate + Palmitoyl-CoA; rate law Michaelis-Menten; pH 7.5, 37 °C; concentration(ATP) 0.0025 M, concentration(Palmitate) 4e-05 M, Km(Coenzyme A) 3.4e-05 ± 1.13e-05 M
Homo sapiens: long-chain-fatty-acid---CoA ligase (EC 6.2.1.3), ACSL5 (Q9ULC5). Source: Regulation of enterocyte apoptosis by acyl-CoA synthetase 5 splicing (PMID 17681178).
  - ATP + Palmitate + Coenzyme A => AMP + Diphosphate + Palmitoyl-CoA; tissue small intestine mucosa; cofactor Magnesium chloride; rate law Michaelis-Menten; recombinant; pH 7.5, 30 °C; concentration(unknown compound) 0.0005 to 0.01 mg/ml, concentration(Palmitate) 7e-11 to 1e-08 M, concentration(ATP) 0.04 M, concentration(Magnesium chloride) 0.1 M, concentration(Coenzyme A) 0.0012 M, Km(Palmitate) 1.1e-10 M
  - Coenzyme A + Palmitate + ATP => Diphosphate + AMP + Palmitoyl-CoA; tissue small intestine mucosa; cofactor Magnesium chloride; rate law Michaelis-Menten; recombinant; pH 9.5, 30 °C; concentration(Coenzyme A) 0.0012 M, concentration(Magnesium chloride) 0.1 M, concentration(unknown compound) 0.0005 to 0.01 mg/ml, concentration(ATP) 0.04 M, Km(Palmitate) 3.8e-10 M, concentration(Palmitate) 7e-11 to 1e-08 M
  - Coenzyme A + Palmitate + ATP => Palmitoyl-CoA + AMP + Diphosphate; tissue small intestine mucosa; cofactor Magnesium chloride; rate law Michaelis-Menten; recombinant; pH 7.5, 30 °C; concentration(unknown compound) 0.0005 to 0.01 mg/ml, concentration(Magnesium chloride) 0.1 M, Km(Palmitate) 4e-11 M, concentration(ATP) 0.04 M, concentration(Palmitate) 7e-11 to 1e-08 M, concentration(Coenzyme A) 0.0012 M
  - Coenzyme A + ATP + Palmitate => AMP + Diphosphate + Palmitoyl-CoA; tissue small intestine mucosa; cofactor Magnesium chloride; rate law Michaelis-Menten; recombinant; pH 8.5, 30 °C; concentration(Coenzyme A) 0.0012 M, Km(Palmitate) 1.5e-10 M, concentration(Magnesium chloride) 0.1 M, concentration(ATP) 0.04 M, concentration(unknown compound) 0.0005 to 0.01 mg/ml, concentration(Palmitate) 7e-11 to 1e-08 M
Rattus norvegicus: long-chain-fatty-acid---CoA ligase (EC 6.2.1.3).
  - Palmitate + ATP + Coenzyme A => Palmitoyl-CoA + AMP + Diphosphate; rate law Michaelis-Menten; pH 7.4; concentration(ATP) 0.0025 M, concentration(Coenzyme A) 0.0008 M, Vmax 8.568e-07 ± 1.867e-08 mol s^-1 g^-1, Km(Palmitate) 3.854e-05 ± 3.15e-06 M, concentration(Palmitate) 0 to 0.0006 M
  - Palmitate + Coenzyme A + ATP => Diphosphate + AMP + Palmitoyl-CoA; rate law Michaelis-Menten; pH 7.4; concentration(Palmitate) 0.0003 M, concentration(ATP) 0.0025 M, concentration(Coenzyme A) 0 to 0.0008 M, Km(Coenzyme A) 3.217e-05 ± 4.5e-06 M, Vmax 8.518e-07 ± 2.95e-08 mol s^-1 g^-1
  - Palmitate + Coenzyme A + ATP => Palmitoyl-CoA + AMP + Diphosphate; rate law Michaelis-Menten; pH 7.4; Vmax 1.223e-06 ± 3.25e-08 mol s^-1 g^-1, concentration(Palmitate) 0.0003 M, concentration(ATP) 0 to 0.0025 M, Km(ATP) 0.00133 ± 7e-05 M, concentration(Coenzyme A) 0.0008 M
  - Coenzyme A + ATP + Palmitate => Diphosphate + AMP + Palmitoyl-CoA; rate law Michaelis-Menten; pH 7.4; concentration(ATP) 0.0025 M, Vmax 8.822e-07 ± 3.067e-08 mol s^-1 g^-1, Km(Palmitate) 4.632e-05 ± 3.54e-06 M, concentration(Coenzyme A) 0.0008 M, concentration(Palmitate) 0 to 0.0006 M
  - Palmitate + Coenzyme A + ATP => Diphosphate + Palmitoyl-CoA + AMP; rate law Michaelis-Menten; pH 7.4; Vmax 8.155e-07 ± 2.683e-08 mol s^-1 g^-1, concentration(Palmitate) 0.0003 M, Km(Coenzyme A) 2.954e-05 ± 4.1e-06 M, concentration(Coenzyme A) 0 to 0.0008 M, concentration(ATP) 0.0025 M
  - ATP + Palmitate + Coenzyme A => Palmitoyl-CoA + Diphosphate + AMP; rate law Michaelis-Menten; pH 7.4; Km(ATP) 0.00151 ± 0.00014 M, concentration(ATP) 0 to 0.0025 M, concentration(Coenzyme A) 0.0008 M, Vmax 1.244e-06 ± 5.95e-08 mol s^-1 g^-1, concentration(Palmitate) 0.0003 M
Rattus norvegicus: long-chain-fatty-acid---CoA ligase (EC 6.2.1.3), Acsl4 (O35547). Source: Expression and characterization of recombinant rat Acyl-CoA synthetases 1, 4, and 5. Selective inhibition by triacsin C and thiazolidinediones (PMID 11319222).
  - Palmitate + ATP + Coenzyme A => AMP + Diphosphate + Palmitoyl-CoA; tissue liver; rate law Michaelis-Menten; recombinant; pH 7.5, 37 °C; concentration(ATP) 0 to 0.01 M, concentration(Coenzyme A) 0.00025 M, concentration(unknown compound) 0.0005 mg/ml, Vmax 1.75e-05 mol s^-1 g^-1, concentration(Palmitate) 5e-05 M, Km(ATP) 3.4e-05 M
  - Coenzyme A + Palmitate + ATP => Diphosphate + AMP + Palmitoyl-CoA; tissue liver; rate law Michaelis-Menten; recombinant; pH 7.5, 37 °C; Vmax 3.487e-05 mol s^-1 g^-1, concentration(ATP) 0.01 M, concentration(Palmitate) 5e-05 M, Km(Coenzyme A) 4.1e-06 M, concentration(Coenzyme A) 0 to 0.00025 M, concentration(unknown compound) 0.0005 mg/ml
  - ATP + Coenzyme A + Palmitate => Diphosphate + AMP + Palmitoyl-CoA; tissue liver; rate law Michaelis-Menten; recombinant; pH 7.5, 37 °C; concentration(Coenzyme A) 0.00025 M, concentration(unknown compound) 0.0005 mg/ml, concentration(Palmitate) 0 to 5e-05 M, Vmax 4.667e-05 mol s^-1 g^-1, concentration(ATP) 0.01 M, Km(Palmitate) 5.4e-06 M
  - ATP + Coenzyme A + Palmitate => AMP + Palmitoyl-CoA + Diphosphate; tissue liver; inhibited by cis-9,10-Methylene octadecanoic acid; concentration(Enzyme) 0.0005 mg/ml, concentration(Palmitate) 5e-05 M, concentration(cis-9,10-Methylene octadecanoic acid) 0 to 5e-05 M, concentration(Coenzyme A) 0.00025 M, IC50(cis-9,10-Methylene octadecanoic acid) 3e-05 to 4e-05 M, concentration(ATP) 0.01 M
  - Palmitate + Coenzyme A + ATP => Palmitoyl-CoA + AMP + Diphosphate; tissue liver; inhibited by Triacsin C; concentration(Palmitate) 5e-05 M, concentration(Enzyme) 0.0005 mg/ml, Vmax 2.297e-05 mol s^-1 g^-1, IC50(Triacsin C) 6e-06 M, concentration(Coenzyme A) 0.00025 M, concentration(Triacsin C) 0 to 1e-05 M, concentration(ATP) 0.01 M
  - ATP + Palmitate + Coenzyme A => Diphosphate + Palmitoyl-CoA + AMP; tissue liver; inhibited by GW 1929; IC50(GW 1929) 5e-05 M, concentration(GW 1929) 0 to 5e-05 M, concentration(Coenzyme A) 0.00025 M, concentration(ATP) 0.01 M, concentration(Enzyme) 0.0005 mg/ml, concentration(Palmitate) 5e-05 M
  - ATP + Coenzyme A + Palmitate => Diphosphate + AMP + Palmitoyl-CoA; tissue liver; inhibited by Troglitazone; rate law Mixed inhibition; recombinant; pH 7.5, 37 °C; Ki(Troglitazone) 1e-07 M, concentration(Troglitazone) 0 to 2e-07 M, concentration(Palmitate) 0 to 5e-05 M, Vmax 4.667e-05 mol s^-1 g^-1, concentration(ATP) 0.01 M, concentration(Coenzyme A) 0.00025 M, Km(Palmitate) 5.4e-06 M, concentration(unknown compound) 0.0005 mg/ml
  - ATP + Palmitate + Coenzyme A => AMP + Diphosphate + Palmitoyl-CoA; tissue liver; inhibited by N-Ethylmaleimide; concentration(ATP) 0.01 M, Vmax 4.128e-05 mol s^-1 g^-1, concentration(Coenzyme A) 0.00025 M, concentration(Palmitate) 5e-05 M, IC50(N-Ethylmaleimide) 0.0007 M, concentration(N-Ethylmaleimide) 0 to 0.005 M, concentration(Enzyme) 0.0005 mg/ml
Rattus norvegicus: long-chain-fatty-acid---CoA ligase (EC 6.2.1.3), Acsl4 (O35547). Source: Characterization of recombinant long-chain rat acyl-CoA synthetase isoforms 3 and 6: identification of a novel variant of isoform 6 (PMID 15683247).
  - Coenzyme A + ATP + Palmitate => Palmitoyl-CoA + Diphosphate + AMP; tissue brain; inhibited by Linoleate; cofactor Mg2+
  - ATP + Coenzyme A + Palmitate => AMP + Diphosphate + Palmitoyl-CoA; tissue brain; inhibited by alpha-Linolenate; cofactor Mg2+
  - Coenzyme A + Palmitate + ATP => AMP + Palmitoyl-CoA + Diphosphate; tissue brain; inhibited by Docosahexaenoic acid; cofactor Mg2+
  values for wildtype C-terminal Flag-tagged ACSL6_v1, 37.0 °C: Km(ATP) 0.01221 M, Km(Coenzyme A) 4.7e-06 M, Km(Palmitate) 6e-06 M
  values for wildtype C-terminal Flag-tagged ACSL6_v2, 37.0 °C: Km(ATP) 0.00148 M, Km(Coenzyme A) 2.4e-06 M, Km(Palmitate) 3.6e-06 M
  values for wildtype C-terminal Flag-tagged ACSL3, 37.0 °C: Km(ATP) 0.000402 M, Km(Coenzyme A) 3e-06 M, Km(Palmitate) 4.3e-06 M
Rattus norvegicus: long-chain-fatty-acid---CoA ligase (EC 6.2.1.3), Acsl4 (O35547). Source: Long-chain acyl-CoA synthetase isoforms differ in preferences for eicosanoid species and long-chain fatty acids (PMID 28209804).
  - Palmitate + Coenzyme A + ATP => Diphosphate + Palmitoyl-CoA + AMP; cofactor Mg2+; rate law Michaelis-Menten; recombinant; 37 °C; concentration(Mg2+) 0.015 M, concentration(ATP) 0.01 M, Vmax 0.07418 ± 0.001 mol s^-1 g^-1, Km(Palmitate) 4.5e-06 ± 3e-07 M, concentration(Palmitate) 2.5e-06 to 0.0001 M, concentration(Coenzyme A) 0.0006 M
  - Coenzyme A + ATP + Palmitate => AMP + Diphosphate + Palmitoyl-CoA; cofactor Mg2+; rate law Michaelis-Menten; recombinant; 37 °C; Vmax 0.03317 ± 0.00115 mol s^-1 g^-1, concentration(ATP) 0.01 M, concentration(Mg2+) 0.015 M, concentration(Palmitate) 2.5e-06 to 0.0001 M, concentration(Coenzyme A) 0.0006 M, Km(Palmitate) 2.48e-05 ± 2.5e-06 M
Rattus norvegicus: long-chain-fatty-acid---CoA ligase (EC 6.2.1.3), Acsl5 (O88813). Source: Expression and characterization of recombinant rat Acyl-CoA synthetases 1, 4, and 5. Selective inhibition by triacsin C and thiazolidinediones (PMID 11319222).
  - Coenzyme A + Palmitate + ATP => Diphosphate + Palmitoyl-CoA + AMP; tissue liver; rate law Michaelis-Menten; recombinant; pH 7.5, 37 °C; concentration(Palmitate) 5e-05 M, concentration(ATP) 0 to 0.01 M, Km(ATP) 0.000666 M, concentration(unknown compound) 0.0025 to 0.005 mg/ml, Vmax 4.783e-06 mol s^-1 g^-1, concentration(Coenzyme A) 0.00025 M
  - ATP + Coenzyme A + Palmitate => Palmitoyl-CoA + AMP + Diphosphate; tissue liver; rate law Michaelis-Menten; recombinant; pH 7.5, 37 °C; Km(Coenzyme A) 2.4e-06 M, concentration(Coenzyme A) 0 to 0.00025 M, concentration(Palmitate) 5e-05 M, concentration(ATP) 0.01 M, Vmax 1.25e-06 mol s^-1 g^-1, concentration(unknown compound) 0.0025 to 0.005 mg/ml
  - ATP + Coenzyme A + Palmitate => Palmitoyl-CoA + AMP + Diphosphate; tissue liver; rate law Michaelis-Menten; recombinant; pH 7.5, 37 °C; concentration(Palmitate) 0 to 5e-05 M, concentration(ATP) 0.01 M, concentration(unknown compound) 0.0025 to 0.005 mg/ml, concentration(Coenzyme A) 0.00025 M, Km(Palmitate) 8.6e-06 M, Vmax 2.167e-06 mol s^-1 g^-1
Rattus norvegicus: long-chain-fatty-acid---CoA ligase (EC 6.2.1.3), Acsl5 (O88813). Source: Long-chain acyl-CoA synthetase isoforms differ in preferences for eicosanoid species and long-chain fatty acids (PMID 28209804).
  - Palmitate + ATP + Coenzyme A => Diphosphate + AMP + Palmitoyl-CoA; cofactor Mg2+; rate law Michaelis-Menten; recombinant; 37 °C; concentration(Mg2+) 0.015 M, Km(Palmitate) 6.5e-06 ± 1.1e-06 M, Vmax 0.08422 ± 0.003483 mol s^-1 g^-1, concentration(Palmitate) 2.5e-06 to 0.0001 M, concentration(Coenzyme A) 0.0006 M, concentration(ATP) 0.01 M
Rattus norvegicus: long-chain-fatty-acid---CoA ligase (EC 6.2.1.3), Acsl1 (P18163). Source: Expression and characterization of recombinant rat Acyl-CoA synthetases 1, 4, and 5. Selective inhibition by triacsin C and thiazolidinediones (PMID 11319222).
  - Coenzyme A + Palmitate + ATP => Diphosphate + AMP + Palmitoyl-CoA; tissue liver; rate law Michaelis-Menten; recombinant; pH 7.5, 37 °C; concentration(Coenzyme A) 0.00025 M, concentration(Palmitate) 5e-05 M, concentration(unknown compound) 0.0005 mg/ml, concentration(ATP) 0 to 0.01 M, Vmax 1.687e-05 mol s^-1 g^-1, Km(ATP) 0.000649 M
  - Palmitate + ATP + Coenzyme A => Diphosphate + Palmitoyl-CoA + AMP; tissue liver; rate law Michaelis-Menten; recombinant; pH 7.5, 37 °C; Km(Coenzyme A) 6.4e-06 M, Vmax 1.787e-05 mol s^-1 g^-1, concentration(Palmitate) 5e-05 M, concentration(Coenzyme A) 0 to 0.00025 M, concentration(ATP) 0.01 M, concentration(unknown compound) 0.0005 mg/ml
  - Palmitate + ATP + Coenzyme A => AMP + Palmitoyl-CoA + Diphosphate; tissue liver; rate law Michaelis-Menten; recombinant; pH 7.5, 37 °C; Km(Palmitate) 5e-06 M, concentration(unknown compound) 0.0005 mg/ml, Vmax 2.825e-05 mol s^-1 g^-1, concentration(Palmitate) 0 to 5e-05 M, concentration(Coenzyme A) 0.00025 M, concentration(ATP) 0.01 M
  - Palmitate + Coenzyme A + ATP => Palmitoyl-CoA + Diphosphate + AMP; tissue liver; inhibited by Troglitazone; concentration(Enzyme) 0.0005 mg/ml, concentration(Palmitate) 5e-05 M, concentration(ATP) 0.01 M, IC50(Troglitazone) 1.5e-06 M, concentration(Coenzyme A) 0.00025 M, concentration(Troglitazone) 0 to 5e-05 M
  - Coenzyme A + ATP + Palmitate => AMP + Palmitoyl-CoA + Diphosphate; tissue liver; inhibited by Pioglitazone; concentration(ATP) 0.01 M, concentration(Coenzyme A) 0.00025 M, IC50(Pioglitazone) 1.5e-06 M, concentration(Enzyme) 0.0005 mg/ml, concentration(Palmitate) 5e-05 M, concentration(Pioglitazone) 0 to 5e-05 M
  - Coenzyme A + ATP + Palmitate => Diphosphate + Palmitoyl-CoA + AMP; tissue liver; inhibited by Rosiglitazone; IC50(Rosiglitazone) 5e-07 M, concentration(Enzyme) 0.0005 mg/ml, concentration(Coenzyme A) 0.00025 M, concentration(Palmitate) 5e-05 M, concentration(Rosiglitazone) 0 to 5e-05 M, concentration(ATP) 0.01 M
  - Coenzyme A + ATP + Palmitate => AMP + Palmitoyl-CoA + Diphosphate; tissue liver; inhibited by cis-9,10-Methylene octadecanoic acid; concentration(Enzyme) 0.0005 mg/ml, concentration(Palmitate) 5e-05 M, concentration(ATP) 0.01 M, concentration(Coenzyme A) 0.00025 M, IC50(cis-9,10-Methylene octadecanoic acid) 2.5e-05 M, concentration(cis-9,10-Methylene octadecanoic acid) 0 to 5e-05 M
  - ATP + Palmitate + Coenzyme A => Diphosphate + AMP + Palmitoyl-CoA; tissue liver; inhibited by Triacsin C; IC50(Triacsin C) 4e-06 M, concentration(Enzyme) 0.0005 mg/ml, concentration(Triacsin C) 0 to 1e-05 M, concentration(Palmitate) 5e-05 M, concentration(ATP) 0.01 M, concentration(Coenzyme A) 0.00025 M, Vmax 1.272e-05 mol s^-1 g^-1
Rattus norvegicus: long-chain-fatty-acid---CoA ligase (EC 6.2.1.3), Acsl1 (P18163). Source: Long-chain acyl-CoA synthetase isoforms differ in preferences for eicosanoid species and long-chain fatty acids (PMID 28209804).
  - Palmitate + ATP + Coenzyme A => Diphosphate + AMP + Palmitoyl-CoA; cofactor Mg2+; rate law Michaelis-Menten; recombinant; 37 °C; concentration(Palmitate) 2.5e-06 to 0.0001 M, Vmax 0.06257 ± 0.001667 mol s^-1 g^-1, concentration(ATP) 0.01 M, concentration(Coenzyme A) 0.0006 M, Km(Palmitate) 2.7e-06 ± 4e-07 M, concentration(Mg2+) 0.015 M
  - Palmitate + ATP + Coenzyme A => Diphosphate + Palmitoyl-CoA + AMP; cofactor Mg2+; rate law Michaelis-Menten; recombinant; 37 °C; concentration(Palmitate) 2.5e-06 to 0.0001 M, concentration(Mg2+) 0.015 M, concentration(Coenzyme A) 0.0006 M, Km(Palmitate) 2.1e-06 ± 2e-07 M, concentration(ATP) 0.01 M, Vmax 0.05113 ± 0.0009 mol s^-1 g^-1
Rattus norvegicus: long-chain-fatty-acid---CoA ligase (EC 6.2.1.3), Acsl6 (P33124). Source: Characterization of recombinant long-chain rat acyl-CoA synthetase isoforms 3 and 6: identification of a novel variant of isoform 6 (PMID 15683247).
  - Palmitate + ATP + Coenzyme A => Diphosphate + AMP + Palmitoyl-CoA; tissue brain; cofactor Mg2+; recombinant; 37 °C; concentration(Coenzyme A) 0.00025 M, Km(ATP) 0.01221 M, Vmax 5.017e-06 mol s^-1 g^-1, concentration(Mg2+) 0.008 M, concentration(unknown compound) 0.002 mg/ml, concentration(Palmitate) 5e-05 M
  - ATP + Palmitate + Coenzyme A => AMP + Palmitoyl-CoA + Diphosphate; tissue brain; cofactor Mg2+; recombinant; 37 °C; concentration(unknown compound) 0.002 mg/ml, concentration(Palmitate) 5e-05 M, Km(Coenzyme A) 4.7e-06 M, concentration(ATP) 0.01 M, Vmax 2.167e-06 mol s^-1 g^-1, concentration(Mg2+) 0.008 M
  - Coenzyme A + ATP + Palmitate => Diphosphate + AMP + Palmitoyl-CoA; tissue brain; cofactor Mg2+; recombinant; 37 °C; Vmax 3.467e-06 mol s^-1 g^-1, Km(Palmitate) 6e-06 M, concentration(Mg2+) 0.008 M, concentration(Coenzyme A) 0.00025 M, Vmax/Km(Palmitate) 0.5667 l g^-1 s^-1, concentration(ATP) 0.01 M, concentration(unknown compound) 0.002 mg/ml
  - Palmitate + ATP + Coenzyme A => Diphosphate + AMP + Palmitoyl-CoA; tissue brain; cofactor Mg2+; recombinant; 37 °C; Km(ATP) 0.00148 M, concentration(Palmitate) 5e-05 M, concentration(Mg2+) 0.008 M, concentration(Coenzyme A) 0.00025 M, Vmax 1.022e-05 mol s^-1 g^-1, concentration(unknown compound) 0.001 mg/ml
  - ATP + Palmitate + Coenzyme A => Diphosphate + Palmitoyl-CoA + AMP; tissue brain; cofactor Mg2+; recombinant; 37 °C; concentration(Mg2+) 0.008 M, Vmax 8.7e-06 mol s^-1 g^-1, concentration(Palmitate) 5e-05 M, Km(Coenzyme A) 2.4e-06 M, concentration(ATP) 0.01 M, concentration(unknown compound) 0.001 mg/ml
  - ATP + Coenzyme A + Palmitate => Palmitoyl-CoA + AMP + Diphosphate; tissue brain; cofactor Mg2+; recombinant; 37 °C; Km(Palmitate) 3.6e-06 M, concentration(unknown compound) 0.001 mg/ml, Vmax 1.232e-05 mol s^-1 g^-1, concentration(Mg2+) 0.008 M, Vmax/Km(Palmitate) 3.417 l g^-1 s^-1, concentration(Coenzyme A) 0.00025 M, concentration(ATP) 0.01 M
  - Coenzyme A + ATP + Palmitate => Palmitoyl-CoA + Diphosphate + AMP; tissue brain; inhibited by Linoleate; cofactor Mg2+
  - Coenzyme A + Palmitate + ATP => AMP + Palmitoyl-CoA + Diphosphate; tissue brain; inhibited by Linoleate; cofactor Mg2+
  - ATP + Coenzyme A + Palmitate => Diphosphate + Palmitoyl-CoA + AMP; tissue brain; inhibited by alpha-Linolenate; cofactor Mg2+
  - Coenzyme A + Palmitate + ATP => Diphosphate + Palmitoyl-CoA + AMP; tissue brain; inhibited by alpha-Linolenate; cofactor Mg2+
  - Coenzyme A + ATP + Palmitate => Palmitoyl-CoA + Diphosphate + AMP; tissue brain; inhibited by Arachidonate; cofactor Mg2+
  - Coenzyme A + Palmitate + ATP => AMP + Diphosphate + Palmitoyl-CoA; tissue brain; inhibited by Arachidonate; cofactor Mg2+
  - Palmitate + ATP + Coenzyme A => Palmitoyl-CoA + AMP + Diphosphate; tissue brain; inhibited by Eicosapentaenoic acid; cofactor Mg2+
  - ATP + Coenzyme A + Palmitate => Diphosphate + AMP + Palmitoyl-CoA; tissue brain; inhibited by Eicosapentaenoic acid; cofactor Mg2+
  - Palmitate + Coenzyme A + ATP => Diphosphate + AMP + Palmitoyl-CoA; tissue brain; inhibited by Docosahexaenoic acid; cofactor Mg2+
Rattus norvegicus: long-chain-fatty-acid---CoA ligase (EC 6.2.1.3), Acsl6 (P33124). Source: Long-chain acyl-CoA synthetase isoforms differ in preferences for eicosanoid species and long-chain fatty acids (PMID 28209804).
  - Coenzyme A + Palmitate + ATP => AMP + Diphosphate + Palmitoyl-CoA; cofactor Mg2+; rate law Michaelis-Menten; recombinant; 37 °C; concentration(Palmitate) 2.5e-06 to 0.0001 M, concentration(ATP) 0.01 M, Vmax 0.06655 ± 0.00175 mol s^-1 g^-1, concentration(Mg2+) 0.015 M, Km(Palmitate) 3e-06 ± 4e-07 M, concentration(Coenzyme A) 0.0006 M
Rattus norvegicus: long-chain-fatty-acid---CoA ligase (EC 6.2.1.3), Acsl3 (Q63151). Source: Characterization of recombinant long-chain rat acyl-CoA synthetase isoforms 3 and 6: identification of a novel variant of isoform 6 (PMID 15683247).
  - Coenzyme A + Palmitate + ATP => Diphosphate + AMP + Palmitoyl-CoA; tissue brain; cofactor Mg2+; recombinant; 37 °C; concentration(Coenzyme A) 0.00025 M, Km(ATP) 0.000402 M, concentration(unknown compound) 0.0005 mg/ml, concentration(Mg2+) 0.008 M, Vmax 3.073e-05 mol s^-1 g^-1, concentration(Palmitate) 5e-05 M
  - ATP + Coenzyme A + Palmitate => Palmitoyl-CoA + Diphosphate + AMP; tissue brain; cofactor Mg2+; recombinant; 37 °C; Km(Coenzyme A) 3e-06 M, Vmax 4.245e-05 mol s^-1 g^-1, concentration(unknown compound) 0.0005 mg/ml, concentration(Mg2+) 0.008 M, concentration(ATP) 0.01 M, concentration(Palmitate) 5e-05 M
  - Coenzyme A + Palmitate + ATP => AMP + Palmitoyl-CoA + Diphosphate; tissue brain; cofactor Mg2+; recombinant; 37 °C; Vmax 3.843e-05 mol s^-1 g^-1, concentration(ATP) 0.01 M, concentration(Mg2+) 0.008 M, Km(Palmitate) 4.3e-06 M, concentration(unknown compound) 0.0005 mg/ml, concentration(Coenzyme A) 0.00025 M, Vmax/Km(Palmitate) 8.933 l g^-1 s^-1
  - Coenzyme A + ATP + Palmitate => AMP + Diphosphate + Palmitoyl-CoA; tissue brain; inhibited by Triacsin C; cofactor Mg2+
  - Coenzyme A + ATP + Palmitate => Palmitoyl-CoA + AMP + Diphosphate; tissue brain; inhibited by Linoleate; cofactor Mg2+
  - Coenzyme A + ATP + Palmitate => Diphosphate + AMP + Palmitoyl-CoA; tissue brain; inhibited by alpha-Linolenate; cofactor Mg2+
  - ATP + Palmitate + Coenzyme A => Palmitoyl-CoA + Diphosphate + AMP; tissue brain; inhibited by Arachidonate; cofactor Mg2+
  - Coenzyme A + ATP + Palmitate => AMP + Palmitoyl-CoA + Diphosphate; tissue brain; inhibited by Eicosapentaenoic acid; cofactor Mg2+
Rattus norvegicus: long-chain-fatty-acid---CoA ligase (EC 6.2.1.3), Acsl3 (Q63151). Source: Long-chain acyl-CoA synthetase isoforms differ in preferences for eicosanoid species and long-chain fatty acids (PMID 28209804).
  - ATP + Palmitate + Coenzyme A => Palmitoyl-CoA + AMP + Diphosphate; cofactor Mg2+; rate law Michaelis-Menten; recombinant; 37 °C; Km(Palmitate) 4e-06 ± 7e-07 M, concentration(Coenzyme A) 0.0006 M, concentration(Mg2+) 0.015 M, concentration(ATP) 0.01 M, Vmax 0.04605 ± 0.001633 mol s^-1 g^-1, concentration(Palmitate) 2.5e-06 to 0.0001 M